Regulated entity: TLR9
Type: protein
Organism: Homo sapiens
Identifier: Q9NR96
Protein name: Toll-like receptor 9

Curated causal relations that act on it:
- BGLF5 (Shutoff alkaline exonuclease, Human herpesvirus 4 strain B95-8) destabilizes TLR9 by post transcriptional regulation.
  Evidence (PMID 21191071; Homo sapiens): The EBV lytic-phase protein BGLF5 reduces TLR9 expression through mRNA degradation. We established that the EBV early protein BGLF5 degrades TLR9 mRNA in vitro, providing a mechanism for its contribution to TLR9 downregulation.
- LMP1 (Latent membrane protein 1, Human herpesvirus 4 strain B95-8) represses the expression of TLR9 by transcriptional regulation (indirect).
  Evidence (PMID 20980631; Homo sapiens, RPMI-8226 cell): We determined that the EBV oncoprotein latent membrane protein 1 (LMP1) is a strong inhibitor of TLR9 transcription. These data show that the oncoprotein LMP1 downregulates TLR9 promoter activity in B cells.
- RNF216 (E3 ubiquitin-protein ligase RNF216) destabilizes TLR9 by ubiquitination.
  Evidence (PMID 15107846; Homo sapiens): Here we describe how a RING finger protein, Triad3A, acts as an E3 ubiquitin-protein ligase and enhances ubiquitination and proteolytic degradation of some TLRs. Triad3A overexpression promoted substantial degradation of TLR4 and TLR9 with a concomitant decrease in signaling, but did not affect TLR2 expression or signaling.